EOGT (Homo sapiens): relations recorded in Comparative Toxicogenomics Database
Gene-to-gene relations here were derived automatically, often by joining two papers through a shared chemical. They need not mean that one gene acts on the other.

EOGT has its expression controlled by INS [PMID 28628672]; NOG [PMID 27188386].
EOGT is affected by 2,3,7,8-tetrachlorodibenzodioxine [PMID 21632981, 33387578, 34747641]; 3-isobutyl-1-methyl-7H-xanthine [PMID 28628672]; 4,4'-sulfonyldiphenol [PMID 31601247]; Resveratrol [PMID 23557933]; acrolein [PMID 32699268]; acrylamide [PMID 32763439]; aflatoxin B1 [PMID 20106945]; aflatoxin M1 [PMID 30928695]; all-trans-retinoic acid [PMID 33167477]; alpha-pinene [PMID 32699268]; aristolochic acid A [PMID 33212167]; benzo[a]pyrene [PMID 21632981, 27901495]; bis(2-ethylhexyl) phthalate [PMID 31163220]; bisphenol F [PMID 28628672]; butanal [PMID 26079696]; cobalt dichloride [PMID 19320972]; dexamethasone [PMID 28628672]; dorsomorphin [PMID 27188386]; entinostat [PMID 26272509, 27188386]; folic acid [PMID 21867686]; indometacin [PMID 28628672]; ivermectin [PMID 32959892]; mercury dibromide [PMID 26272509, 27188386]; methylmercury chloride [PMID 28001369]; ozone [PMID 32699268].
EOGT is affected by panobinostat [PMID 26272509, 27188386]; pentanal [PMID 26079696]; perfluorooctanoic acid [PMID 36326898]; phenylmercury acetate [PMID 26272509, 27188386]; potassium chromate [PMID 22714537]; quercetin [PMID 21632981]; quinolin-8-ol [PMID 21632981]; sodium arsenite [PMID 22714537]; sunitinib [PMID 31533062]; temozolomide [PMID 31758290]; trichostatin A [PMID 15901671, 24935251, 26272509, 27188386]; valproic acid [PMID 15901671, 23179753, 24383497, 24935251, 25979313, 26272509 and 3 more]; volatile organic compound [PMID 32699268]; vorinostat [PMID 26272509, 27188386].